decaprenyl-phosphate phosphoribosyltransferase
Rhea reaction RHEA:34067

Enzyme classification: EC 2.4.2.45, decaprenyl-phosphate phosphoribosyltransferase
Equation: trans,octa-cis-decaprenyl phosphate + 5-phospho-alpha-D-ribose 1-diphosphate + H(+) = trans,octa-cis-decaprenylphospho-beta-D-ribofuranose 5-phosphate + diphosphate
Left side:
- trans,octa-cis-decaprenyl phosphate [trans,polycis-decaprenyl phosphate(2−)]: CHEBI:65079; formula C50H81O4P, charge -2; SMILES CC(C)=CCC/C(C)=C/CC/C(C)=C\CC/C(C)=C\CC/C(C)=C\CC/C(C)=C\CC/C(C)=C\CC/C(C)=C\CC/C(C)=C\CC/C(C)=C\COP(=O)([O-])[O-]
- 5-phospho-alpha-D-ribose 1-diphosphate [5-O-phosphonato-α-D-ribofuranosyl diphosphate(5−)]: CHEBI:58017; formula C5H8O14P3, charge -5; SMILES O=P([O-])([O-])OC[C@H]1O[C@H](OP(=O)([O-])OP(=O)([O-])[O-])[C@H](O)[C@@H]1O
- H(+) [hydron]: CHEBI:15378; formula H, charge 1; SMILES [H+]
Right side:
- trans,octa-cis-decaprenylphospho-beta-D-ribofuranose 5-phosphate [trans,octacis-decaprenylphospho-β-D-ribofuranose 5-phosphate(3−)]: CHEBI:66937; formula C55H89O11P2, charge -3; SMILES CC(C)=CCC/C(C)=C/CC/C(C)=C\CC/C(C)=C\CC/C(C)=C\CC/C(C)=C\CC/C(C)=C\CC/C(C)=C\CC/C(C)=C\CC/C(C)=C\COP(=O)([O-])O[C@@H]1O[C@H](COP(=O)([O-])[O-])[C@@H](O)[C@H]1O
- diphosphate [diphosphate(3−)]: CHEBI:33019; formula HO7P2, charge -3; SMILES O=P([O-])([O-])OP(=O)([O-])O
Reaction SMILES (left to right): CC(C)=CCC/C(C)=C/CC/C(C)=C\CC/C(C)=C\CC/C(C)=C\CC/C(C)=C\CC/C(C)=C\CC/C(C)=C\CC/C(C)=C\CC/C(C)=C\COP(=O)([O-])[O-].O=P([O-])([O-])OC[C@H]1O[C@H](OP(=O)([O-])OP(=O)([O-])[O-])[C@H](O)[C@@H]1O.[H+]>>CC(C)=CCC/C(C)=C/CC/C(C)=C\CC/C(C)=C\CC/C(C)=C\CC/C(C)=C\CC/C(C)=C\CC/C(C)=C\CC/C(C)=C\CC/C(C)=C\COP(=O)([O-])O[C@@H]1O[C@H](COP(=O)([O-])[O-])[C@@H](O)[C@H]1O.O=P([O-])([O-])OP(=O)([O-])O
Status: approved, chemically balanced.
Cross-references: MetaCyc RXN-11078; KEGG R10095

Enzymes curated in Swiss-Prot (4 proteins, 4 organisms):
- Corynebacterium glutamicum (strain ATCC 13032 / DSM 20300 / JCM 1318 / BCRC 11384 / CCUG 27702 / LMG 3730 / NBRC 12168 / NCIMB 10025 / NRRL B-2784 / 534): cg3189, Decaprenyl-phosphate phosphoribosyltransferase (Q8NLQ9; physiological direction left-to-right; experimental; PMID:18310020)
- Mycobacterium tuberculosis (strain ATCC 25618 / H37Rv): Rv3806c, Decaprenyl-phosphate phosphoribosyltransferase (P9WFR5; physiological direction left-to-right; experimental; PMID:15878857, PMID:18310020, PMID:38491273)
- Mycolicibacterium smegmatis (strain ATCC 700084 / mc(2)155) (Mycobacterium smegmatis): MSMEG_6401, Decaprenyl-phosphate phosphoribosyltransferase (A0R626; physiological direction left-to-right; experimental; PMID:18310020)
- Mycobacterium tuberculosis (strain CDC 1551 / Oshkosh): MT3913, Decaprenyl-phosphate phosphoribosyltransferase (P9WFR4; physiological direction left-to-right; by similarity)

Literature: PMID:15878857, PMID:38491273, PMID:19299584
